Causal activity model. Organism: Mus musculus.

1. activity of Poc1b [PMID 37070736]
   occurs in: sperm [PMID 37070736]
   is causally upstream of or within cell morphogenesis [PMID 37070736]

2. activity of Poc1b [PMID 37070736]
   is causally upstream of or within sperm motility [PMID 37070736]

3. activity of Poc1b [PMID 37070736]
   is causally upstream of or within spermatogenesis [PMID 37070736]

4. activity of Poc1b [PMID 37070736]
   is causally upstream of or within single fertilization [PMID 37070736]

5. activity of Poc1b [PMID 37070736]
   is causally upstream of or within sperm flagellum assembly [PMID 37070736]

6. activity of Poc1b [PMID 37070736]
   is causally upstream of or within acrosome assembly [PMID 37070736]

Gene products: Poc1b

Model: Poc1b mouse PMID:37070736